Organism: Homo sapiens

Steps in order:

1. a CDP-diacylglycerol + myo-inositol → an L-1-phosphatidyl-inositol + CMP + H+
Reaction: a CDP-diacylglycerol + myo-inositol -> H+ + CMP + an L-1-phosphatidyl-inositol
Compartment: cytosol
Catalysed by: CDP-diacylglycerol--inositol 3-phosphatidyltransferase (CDIPT) [Golgi membrane]; inhibited by Zn2+; inhibited by diphosphate; inhibited by phosphate; inhibited by Ca2+; activated by Mn2+; activated by Mg2+ (EC 2.7.8.11)
Where:
  a CDP-diacylglycerol = CDP-diacylglycerol
  an L-1-phosphatidyl-inositol = 1-phosphatidyl-1D-myo-inositol
References, PMID: 8110188, 9407135
Leads to: step 6, step 2

2. an L-1-phosphatidyl-inositol + ATP → a 1-phosphatidyl-1D-myo-inositol 4-phosphate + ADP + H+
Reaction: ATP + an L-1-phosphatidyl-inositol -> a 1-phosphatidyl-1D-myo-inositol 4-phosphate + ADP + H+
Compartment: cytosol
Catalysed by: phosphatidylinositol 4-kinase type-2 beta (PI4K2B) [plasma membrane] | phosphatidylinositol 4-kinase, catalytic, alpha polypeptide isoform 1 [Golgi-associated vesicle] | phosphatidylinositol 4-kinase beta (PI4KB); inhibited by wortmanin | phosphatidylinositol 4 kinase alpha (PI4KA) | phosphatidylinositol 4-kinase type 2-alpha (PI4K2A); inhibited by adenosine (EC 2.7.1.67)
Where:
  a 1-phosphatidyl-1D-myo-inositol 4-phosphate = 1-phosphatidyl-1D-myo-inositol 4-phosphate
  wortmanin = wortmannin
References, PMID: 12324459, 9148941, 11279162
Leads to: step 5, step 3

3. a 1-phosphatidyl-1D-myo-inositol 4-phosphate + ATP → a 1-phosphatidyl-1D-myo-inositol 4,5-bisphosphate + ADP + H+
Reaction: ATP + a 1-phosphatidyl-1D-myo-inositol 4-phosphate -> ADP + H+ + a 1-phosphatidyl-1D-myo-inositol 4,5-bisphosphate
Compartment: cytosol
Catalysed by: Phosphatidylinositol-4-phosphate 5-kinase-like protein 1 (PIP5KL1) | phosphatidylinositol 4-kinase, catalytic, alpha polypeptide isoform 1 [Golgi-associated vesicle] | phosphatidylinositol 4 phosphate 5 kinase | Phosphatidylinositol-5-phosphate 4-kinase type-2 beta (PIP4K2B) [cytoplasm] | phosphatidylinositol-4-phosphate 5-kinase, type 1 beta (PIP5K1B); activated by a 2,3,4-saturated L-phosphatidate | phosphatidylinositol-4-phosphate 5-kinase, type 1 gamma (PIP5K1C); activated by a 2,3,4-saturated L-phosphatidate | phosphatidylinositol-4-phosphate 5-kinase type 1 alpha (PIP5K1A); activated by a 1,2-diacyl-sn-glycerol-3-phosphate; activated by heparin; activated by spermine (EC 2.7.1.68)
Where:
  a 1-phosphatidyl-1D-myo-inositol 4,5-bisphosphate = 1-phosphatidyl-1D-myo-inositol 4,5-bisphosphate
  a 1,2-diacyl-sn-glycerol-3-phosphate = phosphatidic acid
References, PMID: 9535851, 2170402
Leads to: step 4

4. a 1-phosphatidyl-1D-myo-inositol 4,5-bisphosphate + ATP → 1-phosphatidyl-1D-myo-inositol 3,4,5-trisphosphate + ADP + H+
Reaction: ATP + a 1-phosphatidyl-1D-myo-inositol 4,5-bisphosphate -> ADP + H+ + 1-phosphatidyl-1D-myo-inositol 3,4,5-trisphosphate
Compartment: cytosol
Catalysed by: phosphatidylinositol 3-kinase, class IB, p110gamma/p87; inhibited by wortmanin | phosphatidylinositol 3-kinase class IA p110delta/p85beta | PI3K (PIK3CA) | phosphatidylinositol 3-kinase class IA p110alpha/p85alpha; inhibited by wortmanin | PI3K (PIK3CG) | PI3K (PIK3CB) | phosphatidylinositol 3-kinase class IA p110beta/p85gamma | phosphatidylinositol 3-kinase, class IB, p110gamma/p101 (EC 2.7.1.153)
Where:
  phosphatidylinositol 3-kinase, class IB, p110gamma/p87 = complex of PIK3R6, PI3K (PIK3CG)
  phosphatidylinositol 3-kinase class IA p110delta/p85beta = complex of PI3K (PIK3CD), phosphatidylinositol 3-kinase regulatory subunit p85beta (PIK3R2)
  phosphatidylinositol 3-kinase class IA p110alpha/p85alpha = complex of phosphatidylinositol 3-kinase regulatory subunit p85alpha (PIK3R1), PI3K (PIK3CA)
  phosphatidylinositol 3-kinase class IA p110beta/p85gamma = complex of PI3K (PIK3CB), p55PIK (PIK3R3)
  phosphatidylinositol 3-kinase, class IB, p110gamma/p101 = complex of FOAP-2 (PIK3R5), PI3K (PIK3CG)
References, PMID: 7624799, 16476736, 9113989, 19036708, 8246984, 11752399, 11916960, 12507995

5. a 1-phosphatidyl-1D-myo-inositol 4-phosphate + ATP → a 1-phosphatidyl-1D-myo-inositol 3,4-bisphosphate + ADP + H+
Reaction: ATP + a 1-phosphatidyl-1D-myo-inositol 4-phosphate -> ADP + H+ + a 1-phosphatidyl-1D-myo-inositol 3,4-bisphosphate
Compartment: cytosol
Catalysed by: PIK3R6 | phosphatidylinositol 3-kinase C2 domain-containing beta polypeptide (PIK3C2B); inhibited by wortmanin; activated by Ca2+; activated by Mg2+ | phosphoinositide-3-kinase, class 2, alpha polypeptide (PIK3C2A) | FOAP-2 (PIK3R5) | phosphatidylinositol 3-kinase C2 domain-containing gamma polypeptide (PIK3C2G) (EC 2.7.1.154)
Where:
  a 1-phosphatidyl-1D-myo-inositol 3,4-bisphosphate = 1-phosphatidyl-1D-myo-inositol 3,4-bisphosphate
References, PMID: 9830063, 9337861, 9247130

6. an L-1-phosphatidyl-inositol + ATP → a 1-phosphatidyl-1D-myo-inositol 3-phosphate + ADP + H+
Reaction: ATP + an L-1-phosphatidyl-inositol -> ADP + H+ + a 1-phosphatidyl-1D-myo-inositol 3-phosphate
Compartment: cytosol
Catalysed by: PI3K (PIK3CG) | phosphoinositide-3-kinase, class 3; inhibited by wortmanin; activated by Mn2+ | VPS34 (PIK3C3) (EC 2.7.1.137)
Where:
  a 1-phosphatidyl-1D-myo-inositol 3-phosphate = 1-phosphatidyl-1D-myo-inositol 3-phosphate
  phosphoinositide-3-kinase, class 3 = complex of phosphoinositide-3-kinase regulatory subunit p150 (PIK3R4), VPS34 (PIK3C3)
References, PMID: 7628435
Leads to: step 7

7. a 1-phosphatidyl-1D-myo-inositol 3-phosphate + ATP → 1-phosphatidyl-1D-myo-inositol 3,5-bisphosphate + ADP + H+
Reaction: ATP + a 1-phosphatidyl-1D-myo-inositol 3-phosphate -> ADP + H+ + 1-phosphatidyl-1D-myo-inositol 3,5-bisphosphate
Compartment: cytosol
Catalysed by: FYVE finger-containing phosphoinositide kinase (PIKFYVE) (EC 2.7.1.150)
References, PMID: 17956977
Leads to: step 8

8. 1-phosphatidyl-1D-myo-inositol 3,5-bisphosphate + H2O → a 1-phosphatidyl-1D-myo-inositol 3-phosphate + phosphate
Reaction: H2O + 1-phosphatidyl-1D-myo-inositol 3,5-bisphosphate -> a 1-phosphatidyl-1D-myo-inositol 3-phosphate + phosphate
Compartment: cytosol
Catalysed by: phosphatidylinositide phosphatase SAC1 (SACM1L) [Golgi membrane] | Sac3 (FIG4) (EC 3.1.3.-)
References, PMID: 14527956, 17556371
Leads to: step 7

Genes (29): CDIPT, FIG4, PI4K2A, PI4K2B, PI4KA, PI4KB, PIK3C2A, PIK3C2B, PIK3C2G, PIK3C3, PIK3CA, PIK3CB, PIK3CD, PIK3CG, PIK3R1, PIK3R2, PIK3R3, PIK3R4, PIK3R5, PIK3R6, PIKFYVE, PIP4K2B, PIP5K1A, PIP5K1B, PIP5K1C, PIP5KL1, SACM1L, phosphatidylinositol 4 phosphate 5 kinase, phosphatidylinositol 4-kinase, catalytic, alpha polypeptide isoform 1

Name of the pathway: 3-phosphoinositide biosynthesis
HumanCyc (Pathway Commons 12) PWY-6352

Phosphoinositides play a key role in signal transduction, transmitting signals from the cell surface to modulate intracellular processes. One well known phosphoinositide pathway produces the secondary messengers D-myo-inositol (1,4,5)-trisphosphate and diacylglycerol and is described in D-myo-inositol (1,4,5)-trisphosphate biosynthesis. The 3-phosphoinositide pathway described here is another one of the major pathways of intracellular signal transduction. At the center of this pathway are the phosphatidylinositol 3-kinases (PI 3-kinases), enzymes that produce the monophosphate phosphatidylinositol 3-phosphate, the bisphosphate phosphatidylinositol 3,4-bisphosphate and the trisphosphate phosphatidylinositol 3,4,5-trisphosphate, all important compounds in signaling cascades that influences a wide variety of cellular functions. The 3-phosphoinositide pathway has been implicated in growth factor-dependent mitogenesis, membrane ruffling and glucose uptake, cell proliferation, oncogenic transformation, cell survival, cell migration, and intracellular protein trafficking. (PMID 8086005). Some of the products of the PI 3-kinases, namely phosphatidylinositol 3,4-bisphosphate and the trisphosphate phosphatidylinositol 3,4,5-trisphosphate, are almost absent in quiescent cells but are produced rapidly upon stimulation by a variety of factors, suggesting a likely function as second messengers. In addition, these compounds do not seem to be substrates for phospholipases C (PMID 2553693), and it has been proposed that they may act via the activation of certain protein kinases such as Akt/RAC/PKB and certain protein kinase C isoforms (PMID 7798235). The enzymes responsible for the generation of 3' phosphoinositides, phosphatidylinositol 3-kinases, have been assigned to three classes based on structural similarity, substrate specificity, and probable mechanism of activation (PMID 9247130). Class I is composed of heterodimeric enzymes, each containing one catalytic subunit, encoded by hs04527, hs00644, hs02818 or hs10353, and one regulatory subunit, encoded by hs07270, hs02779, hs04135, hs13887 or hs16294. Even though all class I enzymes can phosphorylate in vitro phosphatidylinositol, cpd-1108 and phosphatidyl-myo-inositol-45-bisphospha, only the later is beleived to be the in vivo substrate (EC 2.7.1.153). Class II enzymes are monomeric proteins that are distinguished by a carboxy-terminal C2 (CalB) Ca2+-binding domain (PMID 9632630), and are encoded by hs00315, hs05725 and hs06583. They accept several types of substrates, and are the only mammalian enzyme thought to catalyze EC 2.7.1.154. Class III enzymes are heterodimeric, composed of a catalytic subunit (hs01275) and a regulatory subunit (hs03788). These enzymes, which are homologs of the yeast Vps34p protein, can only phosphorylate l-1-phosphatidyl-inositols (EC 2.7.1.137).
References, PMID: 8086005